Pathway figure: The proposed mechanism
Paper: Nuclear factor erythroid 2-related factor 2/heme oxygenase-1 activation by nattokinase reduces pro-inflammatory and matrix-degrading mediators in human gingival fibroblasts. Ya-Lun Li, et al. J Dent Sci. 2026 Jan;21(1). PMC12826023, F8
Candidate Homo sapiens genes, from OCR of the figure and alias matching: HGF, IL6, SOS1, PIK3CA, PIK3CB, PIK3CD, PIK3CG, PIK3R3, PIK3R4, PIK3R5, PIK3R6, PIK3R1, PIK3R2, AKT1, AKT2, AKT3, DECR1, PTGER2, PTGS2, CRK, MAPK14, MAPK1, AIMP2, GRAP2, AHSA1, POLDIP2, MAPK11, MAPK12, MAPK13, PSMC6, CDKL1, CDK20, NUP43, H3P30, GTF2H2, IFI44, WDR77, H3P33, GABPA, NFE2L2, MMP1, HMOX1

Caption: Schematic illustration of the proposed mechanism. PM stimulation activates multiple signaling pathways, including ROS generation, NADPH oxidase activation, and PI3K/Akt as well as MAPK cascades, leading to the upregulation of COX-2 expression and PGE2 release, which in turn promote MMP-1 mRNA expression and protein release. Pretreatment with nattokinase attenuates these PM-induced responses through the induction of the Nrf2/HO-1 signaling pathway, thereby suppressing downstream inflammatory and matrix-degrading processes
